Data on one enzyme class from the literature (BRENDA)
Reaction: cobalt-precorrin-8 = cobyrinate

Xue, Y.; Wei, Z.; Li, X.; Gong, W. The crystal structure of putative precorrin isomerase CbiC in cobalamin biosynthesis (2006), J. Struct. Biol., 153, 307-311.
Organisms: Leptospira interrogans
Natural substrates and products: cobalt-precorrin-8 -> cobyrinate
Subunits: homodimer (x-ray crystallography)
Crystal structure: hanging drop vapor diffusion method, using either 10% (v/v) PEG6000, 2.0 M sodium chloride or 20% (v/v) ethanol, 0.1 M Tris, pH 8.5; two crystal forms of space groups P42212 and P3121, diffracting to 3.0 and 2.3 A resolution, resp.
Cloning: expressed in Escherichia coli BL21(DE3) cells; expression in Escherichia coli as His-tagged protein
Purification: Ni-affinity column chromatography

Moore, S.; Lawrence, A.; Biedendieck, R.; Deery, E.; Frank, S.; Howard, M.; Rigby, S.; Warren, M. Elucidation of the anaerobic pathway for the corrin component of cobalamin (vitamin B12) (2013), Proc. Natl. Acad. Sci. USA, 110, 14906-14911.
Organisms: Priestia megaterium, Priestia megaterium DSM 509
Natural substrates and products: cobalt-precorrin-8 -> cobyrinate (the enzyme catalyses a step in the anaerobic (early cobalt insertion) pathway of adenosylcobalamin biosynthesis) [Priestia megaterium]
Substrates and products: cobalt-precorrin-8 -> cobyrinate [Priestia megaterium]
Cloning: homologously overproduced enzyme [Priestia megaterium]

Enzyme: EC 5.4.99.60: cobalt-precorrin-8 methylmutase.
Class: Isomerases > Intramolecular transferases > Transferring other groups
Synonyms: CbiC, cobalt-precorrin 8 isomerase, Precorrin isomerase
BRENDA pathways: vitamin B12 metabolism
KEGG pathways: Porphyrin metabolism
MetaCyc pathways: cob(II)yrinate a,c-diamide biosynthesis I (early cobalt insertion)
Xue 2006, Protein: cbiC (Q8EXP7)
Xue 2006, Names used: CbiC; cobalt-precorrin 8 isomerase; Precorrin isomerase
Moore 2013, Names used: CbiC [Priestia megaterium]